Regulog: H16_A0970 - Ralstonia
Species: Ralstonia
Database: RegPrecise 3
Regulator family: GntR/MocR
Regulator type: Transcription factor
Genomes: Cupriavidus taiwanensis (2 genes); Ralstonia eutropha JMP134 (2 genes); Ralstonia metallidurans CH34 (1 genes); Ralstonia solanacearum GMI1000 (1 genes); Ralstonia eutropha H16 (3 genes); Ralstonia pickettii 12J (1 genes)
Most common sites: ACAGATACAGAGGC-(11)-ATCGTAACAGGCGG-(8)-GTTGCTGTTCCGGT-(11)-GGCCGTGTGCCTGC, ACAGATACAGAAGC-(11)-ATCGTAACAGGGCT-(8)-ATGGCTGTTCCGGT-(11)-CGCGGTGTGCCTGC, ACAGCCACAACAGA-(11)-ACCGGAACAGTGCA-(8)-CTGTCTGTTACGAT-(11)-CCGTCTGTATCTGT, ACAGATACAGACGG-(11)-ATCGTAACAGACAG-(8)-TGCACTGTTCCGGT-(11)-TCTGTTGTGGCTGT, ACAGATACAGATGC-(11)-ATCGTAACAGGGCG-(8)-ACATCTGTTCTGGT-(11)-TGGCTTGTGCCTGT, ACAGATACAGACGG-(11)-ACCGTAACAGATGA-(10)-TGCCCTGCTCTGGT-(10)-ACGTCTGTGTCTGT

Regulated gene orthologs, most conserved first:
- h16_A0972 (putative FAD dependent oxidoreductase): 4 of 6 genomes (RALTA_A0965, Reut_A2459, Rmet_0869, H16_A0972)
- H16_A0970 (Transcriptional regulator, GntR family): 2 of 6 genomes (Reut_A2460, H16_A0970)
- RSc0598 (hypothetical protein): 2 of 6 genomes (RS04847, Rpic_0527)
- h16_A0971 (hypothetical protein): 1 of 6 genomes (H16_A0971)
